Reaction: daunorubicin = doxorubicin
Not balanced or not checked.
Compounds:
- daunorubicin (MNXM734767; chebi:64677), C27H30NO10, charge 1, SMILES COC1=C2C(=O)C3=C(O)C4=C(C[C@@](O)(C(C)=O)C[C@@H]4O[C@H]4C[C@H]([NH3+])[C@H](O)[C@H](C)O4)C(O)=C3C(=O)C2=CC=C1
- doxorubicin (MNXM735003; chebi:64816), C27H30NO11, charge 1, SMILES COC1=C2C(=O)C3=C(O)C4=C(C[C@@](O)(C(=O)CO)C[C@@H]4O[C@H]4C[C@H]([NH3+])[C@H](O)[C@H](C)O4)C(O)=C3C(=O)C2=CC=C1

The same reaction in each source database:
- ModelSEED: Daunomycin = Adriamycin

Names: R06690

Source identifiers: ModelSEED rxn04522
MetaNetX MNXR134717
